TIMP2 (Homo sapiens): relations recorded in PhosphoSitePlus

TIMP2 has its phosphorylation controlled by SRC [PMID 30227959].